Relations of Homo sapiens MT1JP in Comparative Toxicogenomics Database, through Pathway Commons
Gene-to-gene relations here were derived automatically, often by joining two papers through a shared chemical. They need not mean that one gene acts on the other.

MT1JP has its state changed by ABCC1 [PMID 12018890, 23052202, 26598702]; AQP9 [PMID 15336539, 16968895, 19100828, 23563754, 25953102, 26598702]; CSF3 [PMID 22940758, 26598702]; SLC2A1 [PMID 17064664, 26598702].
MT1JP is affected by Arsenic Trioxide [PMID 19128835, 26598702]; N,N-diethyl-m-toluamide [PMID 28991164]; Silver [PMID 26014281]; Zinc deficiency [PMID 19071009]; aristolochic acid A [PMID 33212167]; cadmium atom [PMID 22562489]; cannabidiol [PMID 33244087]; fipronil [PMID 28991164]; silver molecular entity [PMID 32447489].